Relations of Homo sapiens PEMT in Comparative Toxicogenomics Database, through Pathway Commons
Gene-to-gene relations here were derived automatically, often by joining two papers through a shared chemical. They need not mean that one gene acts on the other.

PEMT catalyses a step that precedes the step catalysed by ABCB1 [PMID 11147995, 29416063]; ABCB4 [PMID 15696852, 29416063].
PEMT changes the state of CRP [PMID 16962105, 29416063]; PTEN [PMID 15313215, 29416063].
PEMT controls production of phosphatidylcholine(1+) [PMID 29416063].
PEMT has its expression controlled by PPARA [PMID 19710929].
PEMT has its state changed by AQP7 [PMID 11972053, 32406909]; AQP9 [PMID 11972053, 19341753, 32406909]; AS3MT [PMID 28537708, 32406909]; CTSL [PMID 23968587, 32406909]; GSTO1 [PMID 16930657, 32406909]; PNP [PMID 12928150, 19248796, 32406909]; SLCO1B1 [PMID 16479312, 32406909].
PEMT is affected by 17beta-estradiol [PMID 20660070]; Aflatoxin B2 alpha [PMID 30157460]; Vitamin E [PMID 19244175]; Zinc deficiency [PMID 19071009]; acrylamide [PMID 32763439]; aflatoxin B1 [PMID 20106945, 30157460]; all-trans-retinoic acid [PMID 23724009, 33167477]; aristolochic acid A [PMID 33212167]; arsenite(3-) [PMID 32406909]; benzo[a]pyrene [PMID 19770486, 26238291, 32234424]; benzo[e]pyrene [PMID 30157460]; bisphenol A [PMID 29275510, 30816183, 31453682, 31601247, 32145629, 33221593]; cobalt dichloride [PMID 19376846]; cyclosporin A [PMID 25562108]; doxorubicin [PMID 29803840]; ethyl methanesulfonate [PMID 23649840]; fenofibrate [PMID 25572481]; formaldehyde [PMID 23649840]; methapyrilene [PMID 30157460]; methyl methanesulfonate [PMID 23649840]; mifepristone [PMID 17584828]; ozone [PMID 35430440]; paracetamol [PMID 22230336, 25704631]; pirinixic acid [PMID 19710929]; potassium chromate [PMID 22714537].
PEMT is affected by progesterone [PMID 20660070, 20864642]; sarin [PMID 19522546]; sunitinib [PMID 31533062]; testosterone [PMID 33359661]; troglitazone [PMID 25572481]; valproic acid [PMID 25979313].
PEMT is in a complex with G3BP1.